Pathway: nucleotide-sugar metabolism
Organism: Salmonella typhimurium (strain LT2 / SGSC1412 / ATCC 700720)

Class: Carbohydrate metabolism

Member: UTP--glucose-1-phosphate uridylyltransferase, gene galF (STM2098), UniProt P0A2K7, EC 2.7.7.9
  alpha-D-glucose 1-phosphate + UTP + H(+) = UDP-alpha-D-glucose + diphosphate [RHEA:19889]
  Function: May play a role in stationary phase survival.
